Reaction: Panipenem + H2O = Substituted beta-amino acid
Not balanced or not checked.
Compounds:
- Panipenem (MNXM1099588; sabiorkM:13259)
- H2O (WATER; mnx:WATER), H2O, charge 0, SMILES [H]O[H]
- Substituted beta-amino acid (MNXM740674; sabiorkM:6865)

The same reaction in each source database:
- SABIO-RK: H2O + Panipenem = Substituted beta-amino acid

Names: beta-lactamase
EC numbers: 3.5.2.6 (beta-lactamase)
Source identifiers: SABIO-RK 15038
MetaNetX MNXR172823
